10-hydroxywarfarin
Rattus norvegicus, Comparative Toxicogenomics Database, MeSH C065719

Effects on cell and tissue processes:
- 10-hydroxywarfarin results in decreased xenobiotic glucuronidation, in Microsomes, Liver (PMID 25393417)
- [10-hydroxywarfarin results in decreased xenobiotic glucuronidation] which results in decreased glucuronidation of Zidovudine, in Microsomes, Liver (PMID 25393417)
